Organism: Kocuria rhizophila (strain ATCC 9341 / DSM 348 / NBRC 103217 / DC2201)

Sub-pathway: dUMP from dCTP
Step 1 of 1: dCTP deaminase, dUMP-forming, gene dcd (KRH_03790), UniProt B2GGA3, EC 3.5.4.30
  dCTP + 2 H2O = dUMP + NH4(+) + diphosphate [RHEA:19205]
  Evidence for the pathway: by sequence model

Pathway: dUMP biosynthesis (pyrimidine metabolism) in Kocuria rhizophila (strain ATCC 9341 / DSM 348 / NBRC 103217 / DC2201).
